A compound

Properties:
  Formula: C6H13O7PS
  Exact mass: 260.0120
  Mol weight: 260.20

Reactions:
  S-Methyl-5-thio-D-ribulose 1-phosphate <=> this compound (R12718, EC 5.3.3.23)
  this compound <=> Methanethiol (R12751)
  this compound + Glutathione <=> 1-Deoxy-D-xylulose 5-phosphate + S-(Methylsulfanyl)glutathione (R12946, EC 2.8.4.6)

Pathways:
  Cysteine and methionine metabolism (map00270)
  Metabolic pathways (map01100)

The compound described above: S-Methyl-1-thio-D-xylulose 5-phosphate
KEGG compound C22359

Cross-references:
  PubChem: 497619719
